Pathway: tetrahydrofolate interconversion
Organism: Borreliella afzelii (strain PKo) (Borrelia afzelii)

Class: One-carbon metabolism

Member: Bifunctional protein FolD, gene folD (BAPKO_0025), UniProt Q0SPD8, EC 1.5.1.5, 3.5.4.9
  (6R)-5,10-methylene-5,6,7,8-tetrahydrofolate + NADP(+) = (6R)-5,10-methenyltetrahydrofolate + NADPH [RHEA:22812]
  (6R)-5,10-methenyltetrahydrofolate + H2O = (6R)-10-formyltetrahydrofolate + H(+) [RHEA:23700]
  Function: Catalyzes the oxidation of 5,10-methylenetetrahydrofolate to 5,10-methenyltetrahydrofolate and then the hydrolysis of 5,10-methenyltetrahydrofolate to 10-formyltetrahydrofolate.
  Evidence for the pathway: by sequence model
Member: Serine hydroxymethyltransferase, gene glyA (BAPKO_0634), UniProt Q0SMQ5, EC 2.1.2.1
  (6R)-5,10-methylene-5,6,7,8-tetrahydrofolate + glycine + H2O = (6S)-5,6,7,8-tetrahydrofolate + L-serine [RHEA:15481]
  Cofactors: pyridoxal 5'-phosphate
  Location: Cytoplasm
  Evidence for the pathway: by sequence model
